Curated chemical-gene interactions, Comparative Toxicogenomics Database
Organism: organism not stated

The compound results in decreased activity of:
- CYP2C19 (PMID 19053182)

Interactions in context:
- the compound inhibits the reaction [Ficusin results in decreased activity of CYP2B6 protein] (PMID 26335194)
- MPO protein results in increased degradation of the compound (PMID 22651985)

Effects on cell and tissue processes:
- the compound results in decreased membrane lipid catabolic process (PMID 9050216)

Compound: Ticlopidine (MeSH D013988)
